Curated chemical-gene interactions, Comparative Toxicogenomics Database
Organism: Mus musculus

Effects on cell and tissue processes:
- the compound results in decreased response to ionizing radiation, in Lung (PMID 24125487)

Compound: MMS350 (MeSH C586473)
